MNXR134937: 7-methyl-trans-oct-2-enoyl-ACP:NAD+ oxidoreductase (A-specific)

Reaction: NADH + 7-methyl-trans-oct-2-enoyl-ACP = 7-methyl-octanoyl-ACP + NAD(+)
Not balanced or not checked.
Compounds:
- NADH (MNXM10; chebi:57945), C21H27N7O14P2, charge -2, SMILES NC(=O)C1=CN([C@@H]2O[C@H](COP(=O)([O-])OP(=O)([O-])OC[C@H]3O[C@@H](N4C=NC5=C4N=CN=C5N)[C@H](O)[C@@H]3O)[C@@H](O)[C@H]2O)C=CC1
- 7-methyl-trans-oct-2-enoyl-ACP (MNXM8210; seedM:cpd11527)
- 7-methyl-octanoyl-ACP (MNXM8209; seedM:cpd11528)
- NAD(+) (MNXM8; chebi:57540), C21H26N7O14P2, charge -1, SMILES NC(=O)C1=CC=C[N+]([C@@H]2O[C@H](COP(=O)([O-])OP(=O)([O-])OC[C@H]3O[C@@H](N4C=NC5=C4N=CN=C5N)[C@H](O)[C@@H]3O)[C@@H](O)[C@H]2O)=C1
EC numbers: 1.3.1.0

The same reaction in each source database:
- ModelSEED rxn05440 (7-methyl-trans-oct-2-enoyl-ACP:NAD+ oxidoreductase (A-specific)): NADH + H+ + 7-methyl-trans-oct-2-enoyl-ACP = NAD + 7-methyl-octanoyl-ACP
